TRNA-queuosine biosynthesis in Desulforudis audaxviator (strain MP104C)

Class: tRNA modification

Member: Queuine tRNA-ribosyltransferase, gene tgt (Daud_1359), UniProt B1I4K8, EC 2.4.2.29
  7-aminomethyl-7-carbaguanine + guanosine(34) in tRNA = 7-aminomethyl-7-carbaguanosine(34) in tRNA + guanine [RHEA:24104]
  Cofactors: Zn(2+)
  Function: Catalyzes the base-exchange of a guanine (G) residue with the queuine precursor 7-aminomethyl-7-deazaguanine (PreQ1) at position 34 (anticodon wobble position) in tRNAs with GU(N) anticodons (tRNA-Asp, -Asn, -His and -Tyr). Catalysis occurs through a double-displacement mechanism. The nucleophile active site attacks the C1' of nucleotide 34 to detach the guanine base from the RNA, forming a covalent enzyme-RNA intermediate. The proton acceptor active site deprotonates the incoming PreQ1, allowing a nucleophilic attack on the C1' of the ribose to form the product. After dissociation, two additional enzymatic reactions on the tRNA convert PreQ1 to queuine (Q), resulting in the hypermodified nucleoside queuosine (7-(((4,5-cis-dihydroxy-2-cyclopenten-1-yl)amino)methyl)-7-deazaguanosine).
  Evidence for the pathway: by sequence model
